Med13 (MGI:MGI:3029632)
Organism: Mus musculus
Type: Gene Ontology causal activity model

Annotated activities:
- Med13 acts causally upstream of or within positive regulation of transcription by RNA polymerase II [sequence orthology: GO_REF:0000008]
- Med13 has transcription coactivator activity [sequence orthology: GO_REF:0000008]
Other statements:
- Med13 (part of mediator complex) [direct assay: PMID 20508642]
- Med13 (part of mediator complex) [sequence orthology: GO_REF:0000008]